2,2'-Dibenzothiazyl disulfide Drug Metabolism (SMP0130777, PW132445)

Organism: Homo sapiens
Category: Metabolite Pathway / Metabolic

Summary
2,2'-Dibenzothiazyl disulfide is a drug that is not metabolized by the human body as determined by current research and biotransformer analysis. 2,2'-Dibenzothiazyl disulfide passes through the liver and is then excreted from the body mainly through the kidney.

Proteins
Solute carrier organic anion transporter family member 1B1 (SLCO1B1, Q9Y6L6)

Compounds and other labels in the diagram
Disulfide ; Liver

References
PMID 29126136, PMID 10358072, PMID 10601278, PMID 10644574